Pathway: gluconeogenesis
Organism: Magnetococcus marinus (strain ATCC BAA-1437 / JCM 17883 / MC-1)

Class: Carbohydrate biosynthesis

Member: Glucose-6-phosphate isomerase, gene pgi (Mmc1_1935), UniProt A0L900, EC 5.3.1.9
  alpha-D-glucose 6-phosphate = beta-D-fructose 6-phosphate [RHEA:11816]
  Location: Cytoplasm
  Function: Catalyzes the reversible isomerization of glucose-6-phosphate to fructose-6-phosphate.
  Evidence for the pathway: by sequence model
Member: Triosephosphate isomerase, gene tpiA (Mmc1_1885), UniProt A0L8V0, EC 5.3.1.1
  D-glyceraldehyde 3-phosphate = dihydroxyacetone phosphate [RHEA:18585]
  Location: Cytoplasm
  Function: Involved in the gluconeogenesis. Catalyzes stereospecifically the conversion of dihydroxyacetone phosphate (DHAP) to D-glyceraldehyde-3-phosphate (G3P).
  Evidence for the pathway: by sequence model
